Published model iJS747: Valine, leucine, and isoleucine metabolism
Organism: Geobacter sulfurreducens PCA
16 reactions and 11 genes.
The model file names no subsystems; reactions are grouped by the subsystem or pathway that their identifiers have in BiGG, VMH, KEGG or MetaCyc, so a group may be only a fragment of its pathway.

- h + 2 pyr => alac-S + co2 in the cytoplasm. acetolactate synthase (Also catalyzes ACHBS) (EC 2.2.1.6), encoded by GSU1910 and GSU1911.
- 23dhmb + nadp <=> alac-S + h + nadph in the cytoplasm. ketol-acid reductoisomerase (2,3-dihydroxy-3-methylbutanoate) (EC 1.1.1.383, 1.1.1.86), encoded by GSU1909.
- 23dhmb => 3mob + h2o in the cytoplasm. dihydroxy-acid dehydratase (2,3-dihydroxy-3-methylbutanoate) (EC 4.2.1.9), encoded by GSU1912.
- 3mob + accoa + h2o => 3c3hmp + coa + h in the cytoplasm. 2-isopropylmalate synthase (EC 2.3.3.13), encoded by GSU1798 or GSU1906.
- 2ippm + h2o <=> 3c3hmp in the cytoplasm. 2-isopropylmalate hydratase (EC 4.2.1.33), encoded by GSU1902 and GSU1903.
- akg + val-L <=> 3mob + glu-L in the cytoplasm. valine transaminase (EC 2.6.1.42, 2.6.1.6), encoded by GSU0656.
- akg + ile-L <=> 3mop + glu-L in the cytoplasm. isoleucine transaminase (EC 2.6.1.42), encoded by GSU0656.
- akg + leu-L <=> 4mop + glu-L in the cytoplasm. leucine transaminase (EC 2.6.1.42, 2.6.1.6, 2.6.1.67), encoded by GSU0656.
- 4mop + coa + nad <=> co2 + ivcoa + nadh in the cytoplasm. 2-oxoisovalerate dehydrogenase (acylating; 4-methyl-2-oxopentaoate), no gene assigned.
- 3c2hmp + nad => 3c4mop + h + nadh in the cytoplasm. 3-isopropylmalate dehydrogenase (EC 1.1.1.85), encoded by GSU2879.
- 3c4mop + h => 4mop + co2 in the cytoplasm. 2-Oxo-4-methyl-3-carboxypentanoate decarboxylation (EC 1.1.1.85), no gene assigned.
- 3c2hmp <=> 2ippm + h2o in the cytoplasm. 3-isopropylmalate dehydratase (EC 4.2.1.33), encoded by GSU1902 and GSU1903.
- thr-L => 2obut + nh4 in the cytoplasm. L-threonine deaminase (EC 4.3.1.19), encoded by GSU0486.
- 2obut + h + pyr => 2ahbut + co2 in the cytoplasm. 2-aceto-2-hydroxybutanoate synthase (EC 2.2.1.6), encoded by GSU1910 and GSU1911.
- 2ahbut + h + nadph <=> 23dhmp + nadp in the cytoplasm. ketol-acid reductoisomerase (2-Acetolactate) (EC 1.1.1.86), encoded by GSU1909.
- 23dhmp => 3mop + h2o in the cytoplasm. Dihydroxy-acid dehydratase (2,3-dihydroxy-3-methylpentanoate) (EC 4.2.1.9), encoded by GSU1912.

Genes: GSU1910, GSU1911, GSU1912, GSU0656, GSU2879, GSU1902, GSU1903, GSU1798, GSU1906, GSU1909, GSU0486